Reaction: formaldehyde (MNXM1364673) + xanthine (MNXM174) + NADP(+) (MNXM5) + H2O (WATER) = 3-methylxanthine (MNXM1890) + H(+) (MNXM1) + O2 (MNXM735438) + NADPH (MNXM738702)
Mass and charge balanced.
Compounds:
- formaldehyde (MNXM1364673; chebi:16842), CH2O, charge 0, SMILES [H]C([H])=O
- xanthine (MNXM174; chebi:17712), C5H4N4O2, charge 0, SMILES O=C1NC(=O)C2=C(NC=N2)N1
- NADP(+) (MNXM5; chebi:58349), C21H25N7O17P3, charge -3, SMILES NC(=O)C1=CC=C[N+]([C@@H]2O[C@H](COP(=O)([O-])OP(=O)([O-])OC[C@H]3O[C@@H](N4C=NC5=C4N=CN=C5N)[C@H](OP(=O)([O-])[O-])[C@@H]3O)[C@@H](O)[C@H]2O)=C1
- H2O (WATER; mnx:WATER), H2O, charge 0, SMILES [H]O[H]
- 3-methylxanthine (MNXM1890; chebi:62208), C6H6N4O2, charge 0, SMILES CN1C(=O)NC(=O)C2=C1N=CN2
- H(+) (MNXM1; mnx:PROTON), H, charge 1, SMILES [H+]
- O2 (MNXM735438; chebi:15379), O2, charge 0, SMILES O=O
- NADPH (MNXM738702; chebi:57783), C21H26N7O17P3, charge -4, SMILES NC(=O)C1=CN([C@@H]2O[C@H](COP(=O)([O-])OP(=O)([O-])OC[C@H]3O[C@@H](N4C=NC5=C4N=CN=C5N)[C@H](OP(=O)([O-])[O-])[C@@H]3O)[C@@H](O)[C@H]2O)C=CC1

The same reaction in each source database:
- KEGG: 3-Methylxanthine + NADPH + H+ + Oxygen <=> Xanthine + NADP+ + Formaldehyde + H2O
- Rhea: 3-methylxanthine + NADPH + O2 + H(+) = xanthine + formaldehyde + NADP(+) + H2O
- ModelSEED: NADPH + O2 + H+ + 3-Methylxanthine = H2O + NADP + Formaldehyde + XAN
- VMH: Nicotinamide adenine dinucleotide phosphate - reduced + O2 + h + 3-Methylxanthine => Water + Nicotinamide adenine dinucleotide phosphate + formaldehyde + Xanthine

Names: 3-methylxanthine:oxygen oxidoreductase (N3-demethylating); R07968; methylxanthine N(3)-demethylase
EC numbers: 1.13.12.-; 1.14.13.179 (methylxanthine N(3)-demethylase)
Source identifiers: KEGG R07968, Rhea 36291, ModelSEED rxn07758, VMH 3MXNTHNOR
MetaNetX MNXR111551
